One subsystem of Smallbone2013 - Yeast metabolic model with modular rate law, merged with Pritchard 2002 (BioModels BIOMD0000000473), a genome-scale metabolic model of Saccharomyces cerevisiae S288C: 1 reaction.
The model assigns no subsystems; reactions are grouped by the KEGG pathway of their KEGG reaction, so a group may be only a fragment of its pathway.

1. acetyl-Coa carboxylase
   acetyl-CoA + ATP + bicarbonate <-> ADP + malonyl-CoA + phosphate  (cell)
   KEGG R00742

Subsystem: Fatty acid biosynthesis